Organism: Saccharomyces cerevisiae S288C

Components:
- MET4 (Transcriptional activator of sulfur metabolism MET4, UniProt P32389)
- MET28 (Transcriptional activator of sulfur metabolism MET28, UniProt P40573)
- MET31 (Transcriptional regulator MET31, UniProt Q03081)

Evidence: biological system reconstruction evidence based on inference from background scientific knowledge used in manual assertion (ECO:0005547)

Complex: MET4-MET28-MET31 sulfur metabolism transcription factor complex
Complex Portal accession: CPX-999

Transcription factor complex regulating sulfur metabolism. MET4 lacks DNA-binding ability and relies on interactions with MET31 and MET32 (Q03081), paralogous proteins that bind the same cis-regulatory element, to activate its targets. MET31 and MET32 are C2H2 zinc finger-containing proteins that act solely as adaptors for recruiting MET4 to promoters, binding to sites with a TGTGGC core. MET28 acts to stabilise the complex.

Gene Ontology: transcription factor complex (GO:0005667); RNA polymerase II transcription factor activity, sequence-specific DNA binding (GO:0000981); positive regulation of transcription from RNA polymerase II promoter (GO:0045944); regulation of sulfur metabolic process (GO:0042762)